# marR regulon

Organism: Escherichia coli str. K-12 substr. MG1655
Source: Abasy Atlas

Repressed targets (3):
- marB (b1532), multiple antibiotic resistance protein: strong evidence
- marA (b1531), MarA DNA-binding transcriptional dual regulator: strong evidence
- marR (b1530), MarR transcriptional repressor: strong evidence

Regulator gene: b1530, DNA-binding transcriptional repressor MarR
